Candidate Homo sapiens genes, from OCR of the figure and alias matching: COMT, CS, ACY1

Caption: Plant CQA biosynthetic pathways. The shikimic acid pathway, the phenylpropanoid pathway, and dicaffeoyl quinic acid synthesis in plastid, cytosol, and vacuole are shown. Abbreviations: 4CL, 4-coumaric acid:CoA ligase; ADH, alcohol dehydrogenases; ADT, arogenic acid dehydratase; C3H, p-coumaric acid 3-hydroxylase; C3′H, p-coumaroyl-shikimic acid/quinic acid 3-hydroxylase; C4H, cinnamic acid 4-hydroxylase; CCoAOMT, caffeoyl-CoA O-methyltransferase; CM, chorismic acid mutase; COMT, caffeic acid O-methyltransferase; CS, chorismic acid synthase; CSE, caffeoyl shikimic acid esterase; DAHPS, 3-deoxy-7-phosphoheptulonate synthase; DHQD, 3-dehydroquinic acid dehydratase; DHQS, 3-dehydroquinic acid synthase; ESPS, 3-enolpyruvylshikimic acid 5-phosphate synthase; HCT, hydroxycinnamoyl-CoA:shikimic acid/quinic acid hydroxycinnamoyltransferase; HQT, hydroxycinnamoyl-CoA:quinic acid hydroxycinnamoyltransferase; ICS, isochlorogenic acid synthase; PAL, phenylalanine ammonia-lyase; PAT, prephenic acid aminotransferase; pCAT, plastidial cationic amino acid transporter; QDH, quinic acid dehydrogenase; SDH, shikimic acid 5-dehydrogenase; SK, shikimic acid kinase; TAL, tyrosine ammonia-lyase.
Paper: Caffeoylquinic acids: chemistry, biosynthesis, occurrence, analytical challenges, and bioactivity. Armando Alcázar Magaña, et al. Plant J. ;107(5):1299-1319. PMC9084498, F1
Pathway figure: Caffeoylquinic acids: chemistry, biosynthesis, occurrence, analytical challenges, and bioactivity
